iECO111_1330: Cofactor and Prosthetic Group Biosynthesis (part 2 of 2)
Organism: Escherichia coli O111:H- str. 11128
228 reactions and 180 genes.

- Coproporphyrinogen III + 2 H+ + O2 → 2 CO2 + 2 H2O + Protoporphyrinogen IX in the cytosol. Coproporphyrinogen oxidase (O2 required) (EC 1.3.3.3), encoded by hemF [ECO111_3165].
- 1.5 O2 + Protoporphyrinogen IX → 3 H2O + Protoporphyrin in the cytosol. Protoporphyrinogen oxidase (aerobic) (EC 1.3.3.4), encoded by hemG [ECO111_4676].
- 3 Fumarate + Protoporphyrinogen IX → Protoporphyrin + 3 Succinate in the cytosol. Protoporphyrinogen oxidase (anaerobic) (EC 1.3.3.4), encoded by hemG [ECO111_4676].
- 2 S-Adenosyl-L-methionine + Coproporphyrinogen III → 2 CO2 + 2 5'-Deoxyadenosine + 2 L-Methionine + Protoporphyrinogen IX in the cytosol. Oxygen Independent coproporphyrinogen-III oxidase (EC 1.3.98.3, 1.3.99.22), encoded by hemN [ECO111_4687].
- L-Glutamate + 2-Oxo-3-hydroxy-4-phosphobutanoate ⇌ 2-Oxoglutarate + O-Phospho-4-hydroxy-L-threonine in the cytosol. O-Phospho-4-hydroxy-L-threonine:2-oxoglutarate aminotransferase (EC 2.6.1.52), encoded by serC [ECO111_0975].
- 2-Oxoglutarate + H+ + Isochorismate → 2-succinyl-5-enolpyruvyl-6-hydroxy-3-cyclohexene-1-carboxylate + CO2 in the cytosol. 2-succinyl-5-enolpyruvyl-6-hydroxy-3-cyclohexene-1-carboxylate synthase (EC 2.2.1.9), encoded by menD [ECO111_3015].
- 2-succinyl-5-enolpyruvyl-6-hydroxy-3-cyclohexene-1-carboxylate → 2-Succinyl-6-hydroxy-2,4-cyclohexadiene-1-carboxylate + Pyruvate in the cytosol. 2-succinyl-6-hydroxy-2,4-cyclohexadiene 1-carboxylate synthase (EC 4.2.99.20), encoded by yfbB [ECO111_3014].
- 2-Succinyl-6-hydroxy-2,4-cyclohexadiene-1-carboxylate → H2O + O-Succinylbenzoate in the cytosol. O-succinylbenzoate-CoA synthase (EC 4.2.1.113), encoded by menC [ECO111_3012].
- ATP + CoA + O-Succinylbenzoate → AMP + Diphosphate + O-Succinylbenzoyl-CoA in the cytosol. O-succinylbenzoate-CoA ligase (EC 6.2.1.26), encoded by menE [ECO111_3011].
- H+ + O-Succinylbenzoyl-CoA → 1,4-dihydroxy-2-napthoyl-CoA + H2O in the cytosol. 1,4-dihydroxy-2-napthoyl-CoA synthase, encoded by menB [ECO111_3013].
- 1,4-dihydroxy-2-napthoyl-CoA + H2O → CoA + 1,4-Dihydroxy-2-naphthoate + H+ in the cytosol. 1,4-dihydroxy-2-napthoyl-CoA thioesterase, encoded by ybgC [ECO111_0753].
- O-Succinylbenzoyl-CoA → CoA + 1,4-Dihydroxy-2-naphthoate in the cytosol. Naphthoate synthase (EC 4.1.3.36), encoded by menB [ECO111_3013].
- H2O + O-Phospho-4-hydroxy-L-threonine → 4-Hydroxy-L-threonine + Phosphate in the cytosol. 4-Hydroxy-L-threonine synthase (EC 4.2.3.1), encoded by thrC [ECO111_0004].
- 4-Hydroxy-L-threonine + ATP → ADP + H+ + O-Phospho-4-hydroxy-L-threonine in the cytosol. 4-Hydroxy-L-threonine kinase (EC 2.7.1), encoded by thrB [ECO111_0003].
- Apoprotein + CoA → Acyl carrier protein + H+ + Adenosine 3',5'-bisphosphate in the cytosol. Acyl-carrier protein synthase (EC 2.7.8.7), encoded by acpT [ECO111_4283] or acpS [ECO111_3289].
- 5-amino-1-(5-phospho-D-ribosyl)imidazole + H2O + NAD+ → 4-Amino-2-methyl-5-phosphomethylpyrimidine + 2 Formate + 3 H+ + NADH in the cytosol. 4-amino-2-methyl-5-phosphomethylpyrimidine synthetase, encoded by thiC [ECO111_4811].
- 4-Amino-2-methyl-5-phosphomethylpyrimidine + ATP → 2-Methyl-4-amino-5-hydroxymethylpyrimidine diphosphate + ADP in the cytosol. Phosphomethylpyrimidine kinase (EC 2.7.4.7), encoded by thiD [ECO111_2819].
- 2-Methyl-4-amino-5-hydroxymethylpyrimidine diphosphate + H2O → 4-Amino-2-methyl-5-phosphomethylpyrimidine + H+ + Phosphate in the cytosol. 2-Methyl-4-amino-5-hydroxymethylpyrimidine diphosphatase, encoded by cof [ECO111_0479] or ymfB [ECO111_1482].
- L-Aspartate + H+ → Beta-Alanine + CO2 in the cytosol. Aspartate 1-decarboxylase (EC 4.1.1.15, 4.1.1.11), encoded by panD [ECO111_0132].
- Beta-Alanine + ATP + (R)-Pantoate → AMP + H+ + (R)-Pantothenate + Diphosphate in the cytosol. Pantothenate synthase (EC 6.3.2.1), encoded by panC [ECO111_0134].
- ATP + (R)-Pantothenate → D-4'-Phosphopantothenate + ADP + H+ in the cytosol. Pantothenate kinase (EC 2.7.1.33), encoded by coaA [ECO111_4795].
- D-4'-Phosphopantothenate + CTP + L-Cysteine → N-((R)-4-Phosphopantothenoyl)-L-cysteine + CMP + H+ + Diphosphate in the cytosol. Phosphopantothenate-cysteine ligase (EC 6.3.2.5), encoded by dfp [ECO111_4461].
- N-((R)-4-Phosphopantothenoyl)-L-cysteine + H+ → CO2 + Pantetheine 4'-phosphate in the cytosol. Phosphopantothenoylcysteine decarboxylase (EC 4.1.1.36), encoded by dfp [ECO111_4461].
- ATP + H+ + Pantetheine 4'-phosphate → Dephospho-CoA + Diphosphate in the cytosol. Pantetheine-phosphate adenylyltransferase (EC 2.7.7.3), encoded by coaD [ECO111_4456].
- ATP + Dephospho-CoA → ADP + CoA + H+ in the cytosol. Dephospho-CoA kinase (EC 2.7.1.24), encoded by coaE [ECO111_0105].
- ATP + Dephospho-CoA → 2'-(5''-triphosphoribosyl)-3'-dephospho-CoA + Adenine in the cytosol. Triphosphoribosyl-dephospho-CoA synthase (EC 2.4.2.52), encoded by citG [ECO111_0644].
- ATP + Cob(I)alamin + H+ ⇌ Adenosylcobalamin + Inorganic triphosphate in the cytosol. Cob(I)alamin adenosyltransferase (EC 2.5.1.17), encoded by btuR [ECO111_1649].
- ATP + Cobinamide + H+ ⇌ Adenosyl cobinamide + Inorganic triphosphate in the cytosol. Cobinamide adenyltransferase (EC 2.5.1.17), encoded by btuR [ECO111_1649].
- Adenosyl cobinamide + ATP → Adenosyl cobinamide phosphate + ADP + H+ in the cytosol. Adenosyl cobinamide kinase (EC 2.7.1.156), encoded by cobU [ECO111_2639].
- Adenosyl cobinamide phosphate + GTP + H+ → Adenosine-GDP-cobinamide + Diphosphate in the cytosol. Adenosyl cobinamide phosphate guanyltransferase (EC 2.7.7.62), encoded by cobU [ECO111_2639].
- Adenosine-GDP-cobinamide + N1-(alpha-D-ribosyl)-5,6-dimethylbenzimidazole → Adenosylcobalamin + GMP + H+ in the cytosol. Adenosylcobalamin 5'-phosphate synthase (EC 2.7.8.26), encoded by cobS [ECO111_2638].
- N1-(5-Phospho-alpha-D-ribosyl)-5,6-dimethylbenzimidazole + Adenosine-GDP-cobinamide → Adenosylcobalamin-phosphate + GMP + H+ in the cytosol. Adenosylcobalamin phosphate synthase, encoded by cobS [ECO111_2638].
- Adenosylcobalamin-phosphate [cytosol] + H2O [periplasm] → Adenosylcobalamin [cytosol] + Phosphate [periplasm]. Adenosylcobalamin phosphate phosphatase, encoded by cobC [ECO111_0668].
- L-Aspartate + Ubiquinone-8 → H+ + Iminoaspartate + Ubiquinol-8 in the cytosol. L-aspartate oxidase, encoded by nadB [ECO111_3300].
- Dihydroxyacetone phosphate + Iminoaspartate → 2 H2O + Phosphate + Quinolinate in the cytosol. Quinolinate synthase (EC 2.5.1.72), encoded by nadA [ECO111_0760].
- 2 H+ + 5-Phospho-alpha-D-ribose 1-diphosphate + Quinolinate → CO2 + Nicotinate D-ribonucleotide + Diphosphate in the cytosol. Nicotinate-nucleotide diphosphorylase (carboxylating) (EC 2.4.2.19), encoded by nadC [ECO111_0110].
- 5,6-Dimethylbenzimidazole + Nicotinate D-ribonucleotide → N1-(5-Phospho-alpha-D-ribosyl)-5,6-dimethylbenzimidazole + H+ + Nicotinate in the cytosol. Nicotinate-nucleotide dimethylbenzimidazole phosphoribosyltransferase (EC 2.4.2.21), encoded by cobT [ECO111_2637].
- N1-(5-Phospho-alpha-D-ribosyl)-5,6-dimethylbenzimidazole + H2O → Phosphate + N1-(alpha-D-ribosyl)-5,6-dimethylbenzimidazole in the cytosol. Alpha-ribazole 5-phosphate phosphatase (EC 3.1.3.73), encoded by cobC [ECO111_0668].
- ATP + H2O + Nicotinate + 5-Phospho-alpha-D-ribose 1-diphosphate → ADP + Nicotinate D-ribonucleotide + Phosphate + Diphosphate in the cytosol. Nicotinic acid mononucleotide pyrophosphorylase (EC 6.3.4.21), encoded by pncB [ECO111_0999].
- L-Aspartate + Menaquinone 8 → H+ + Iminoaspartate + Menaquinol 8 in the cytosol. L-aspartate oxidase, encoded by nadB [ECO111_3300].
- L-Aspartate + Fumarate → H+ + Iminoaspartate + Succinate in the cytosol. L-aspartate oxidase (EC 1.5.99), encoded by nadB [ECO111_3300].
- L-Aspartate + O2 → Hydrogen peroxide + H+ + Iminoaspartate in the cytosol. L-aspartate oxidase (EC 1.4.3.16), encoded by nadB [ECO111_3300].
- Chorismate → 4-Hydroxybenzoate + Pyruvate in the cytosol. Chorismate pyruvate lyase (EC 4.1.3.40), encoded by ubiC [ECO111_4862].
- GTP + H2O → Cyclic pyranopterin monophosphate + Diphosphate in the cytosol. Cyclic pyranopterin monophosphate synthase (EC 4.1.99.18), encoded by moaA [ECO111_0842] and moaC [ECO111_0844].
- D-Ribulose 5-phosphate → 3,4-dihydroxy-2-butanone 4-phosphate + Formate + H+ in the cytosol. 3,4-Dihydroxy-2-butanone-4-phosphate synthase (EC 4.1.99.12), encoded by ribB [ECO111_3865].
- 4-(1-D-Ribitylamino)-5-aminouracil + 3,4-dihydroxy-2-butanone 4-phosphate → 6,7-Dimethyl-8-(1-D-ribityl)lumazine + 2 H2O + Phosphate in the cytosol. Riboflavin synthase (EC 2.5.1.9, 2.5.1.78), encoded by ribC [ECO111_2133].
- 2 6,7-Dimethyl-8-(1-D-ribityl)lumazine → 4-(1-D-Ribitylamino)-5-aminouracil + Riboflavin in the cytosol. Riboflavin synthase (EC 2.5.1.9), encoded by ribE [ECO111_0445].
- H+ + NADPH + Riboflavin → NADP+ + Reduced riboflavin in the cytosol. Flavin reductase (EC 1.5.1.41, 1.5.1.30), encoded by fre [ECO111_4670] or (cysI [ECO111_3488] and cysJ [ECO111_3489]).
- H+ + NADH + Riboflavin → NAD+ + Reduced riboflavin in the cytosol. Flavin reductase (NAD) (EC 1.5.1.41, 1.5.1.36), encoded by fre [ECO111_4670].
- ATP + Riboflavin → ADP + FMN + H+ in the cytosol. Riboflavin kinase (EC 2.7.1.26), encoded by ribF [ECO111_0025].
- ATP + FMN + H+ → FAD + Diphosphate in the cytosol. FMN adenylyltransferase (EC 2.7.7.2), encoded by ribF [ECO111_0025].
- FMN + H+ + NADH → Reduced FMN + NAD+ in the cytosol. FMN reductase (EC 1.5.1.41, 1.5.1.42, 1.5.1.36, 1.5.1.39, 1.5.1.-), encoded by ssuE [ECO111_1005] or fre [ECO111_4670].
- FMN + H+ + NADPH → Reduced FMN + NADP+ in the cytosol. FMN reductase (EC 1.5.1.38, 1.5.1.39, 1.5.1.-), encoded by fre [ECO111_4670] or ssuE [ECO111_1005] or (cysI [ECO111_3488] and cysJ [ECO111_3489]).
- 2,3-dihydroxybenzoylserine + H2O → 2,3-Dihydroxybenzoate + L-Serine in the cytosol. 2,3-dihydroxybenzoylserine hydrolase, no gene assigned.
- 2,3-Dihydro-2,3-dihydroxybenzoate + NAD+ ⇌ 2,3-Dihydroxybenzoate + H+ + NADH in the cytosol. 2,3-dihydro-2,3-dihydroxybenzoate dehydrogenase (EC 1.3.1.28), encoded by entA [ECO111_0626].
- 2,3-Dihydroxybenzoate + ATP + H+ → (2,3-Dihydroxybenzoyl)adenylate + Diphosphate in the cytosol. 2,3-dihydroxybenzoate adenylate synthase (EC 2.7.7.58), encoded by entE [ECO111_0624].
- 3 (2,3-Dihydroxybenzoyl)adenylate + 3 L-seryl-AMP → 6 AMP + Enterochelin + 9 H+ in the cytosol. Enterochelin synthase, encoded by entD [ECO111_0612].
- ATP + H+ + L-Serine ⇌ Diphosphate + L-seryl-AMP in the cytosol. (L-seryl)adenylate synthase, encoded by entF [ECO111_0616].
- ATP + 1-deoxy-D-xylulose → ADP + 1-deoxy-D-xylulose 5-phosphate + H+ in the cytosol. 1-Deoxy-D-xylulose kinase (EC 2.7.1), encoded by xylB [ECO111_4384].
- D-Erythrose 4-phosphate + H2O + NAD+ ⇌ 4-Phospho-D-erythronate + 2 H+ + NADH in the cytosol. Erythrose 4-phosphate dehydrogenase (EC 1.2.1.72), encoded by epd [ECO111_3663] or gapA [ECO111_2282].
- 4-Phospho-D-erythronate + NAD+ ⇌ H+ + NADH + 2-Oxo-3-hydroxy-4-phosphobutanoate in the cytosol. Erythronate 4-phosphate (4per) dehydrogenase (EC 1.1.1.290), encoded by pdxB [ECO111_3068].
- FAD + H+ + NADH → FADH2 + NAD+ in the cytosol. FAD reductase (EC 1.5.1.37, 1.5.1.36, 1.5.1.45), encoded by fre [ECO111_4670].
- FAD + H+ + NADPH → FADH2 + NADP+ in the cytosol. FAD reductase (EC 1.5.1.45, 1.5.1.30), encoded by cysI [ECO111_3488] and cysJ [ECO111_3489].
- ATP + GDP → AMP + H+ + Guanosine 3',5'-bis(diphosphate) in the cytosol. GDP diphosphokinase (EC 2.7.6.5), encoded by relA [ECO111_3508] or spoT [ECO111_4472].
- H2O + Guanosine 3',5'-bis(diphosphate) → GDP + Diphosphate in the cytosol. Guanosine-3',5'-bis(diphosphate) 3'-diphosphatase (EC 3.1.7.2), encoded by spoT [ECO111_4472].
- Reduced glutathione + H2O → Cys Gly + L-Glutamate in the periplasm. Glutathione hydralase (periplasmic) (EC 3.4.19.13), encoded by ggt [ECO111_4255].
- GTP + H2O → 2-Amino-4-hydroxy-6-(erythro-1,2,3-trihydroxypropyl)dihydropteridine triphosphate + Formate + H+ in the cytosol. GTP cyclohydrolase I (EC 3.5.4.16), encoded by folE [ECO111_2870].
- 2-Amino-4-hydroxy-6-(erythro-1,2,3-trihydroxypropyl)dihydropteridine triphosphate + H2O → Acetaldehyde + 6-carboxy-5,6,7,8-tetrahydropterin + H+ + Inorganic triphosphate in the cytosol. 6-carboxy-5,6,7,8-tetrahydropterin synthase (EC 4.1.2.50), encoded by ygcM [ECO111_3490].
- 6-carboxy-5,6,7,8-tetrahydropterin + H+ → 7-deaza-7-carboxyguanine + Ammonium in the cytosol. 7-deaza-7-carboxyguanine synthase (EC 4.3.99.3), no gene assigned.
- ATP + 7-deaza-7-carboxyguanine + Ammonium → ADP + H2O + H+ + Phosphate + 7-cyano-7-carbaguanine in the cytosol. 7-cyano-7-carbaguanine synthase (EC 6.3.4.20), encoded by ybaX [ECO111_0477].
- 3 H+ + 2 NADPH + 7-cyano-7-carbaguanine → 2 NADP+ + 7-aminomethyl-7-deazaguanine in the cytosol. 7-cyano-7-deazaguanine reductase (EC 1.7.1.13), encoded by yqcD [ECO111_3519].
- 2-Amino-4-hydroxy-6-(erythro-1,2,3-trihydroxypropyl)dihydropteridine triphosphate ⇌ Dihydromonapterin-triphosphate in the cytosol. Dihydroneopterin triphosphate 2'-epimerase (EC 5.1.99.), encoded by folX [ECO111_3051].
- 2-Amino-4-hydroxy-6-(erythro-1,2,3-trihydroxypropyl)dihydropteridine triphosphate + H2O → Dihydroneopterin monophosphate + H+ + Diphosphate in the cytosol. Dihydroneopterin triphosphate pyrophosphatase (EC 3.6.1.67), encoded by mutT [ECO111_0102] or nudB [ECO111_2387].
- Dihydroneopterin monophosphate + H2O → Dihydroneopterin + Phosphate in the cytosol. Dihydroneopterin monophosphate dephosphorylase (EC 3.6.1.-), no gene assigned.
- Dihydroneopterin ⇌ 6-hydroxymethyl dihydropterin + Glycolaldehyde in the cytosol. Dihydroneopterin aldolase reversible (EC 4.1.2.25), encoded by folB [ECO111_3881].
- 6-hydroxymethyl dihydropterin + ATP → 6-hydroxymethyl-dihydropterin pyrophosphate + AMP + H+ in the cytosol. 6-hydroxymethyl-dihydropterin pyrophosphokinase (EC 2.7.6.3), encoded by folK [ECO111_0144].
- Dihydroneopterin ⇌ Dihydromonapterin in the cytosol. Dihydroneopterin epimerase, encoded by folB [ECO111_3881].
- Dihydromonapterin + H+ + NADPH → NADP+ + Tetrahydromonapterin in the cytosol. Dihydromonapterin reductase, encoded by folM [ECO111_2075].
- GTP + 3 H2O → 2,5-Diamino-6-(ribosylamino)-4-(3H)-pyrimidinone 5'-phosphate + Formate + 2 H+ + Diphosphate in the cytosol. GTP cyclohydrolase II (25drapp) (EC 3.5.4.25), encoded by ribA [ECO111_1658].
- 2,5-Diamino-6-(ribosylamino)-4-(3H)-pyrimidinone 5'-phosphate + H2O + H+ → 5-Amino-6-(5'-phosphoribosylamino)uracil + Ammonium in the cytosol. Diaminohydroxyphosphoribosylaminopryrimidine deaminase (25drapp) (EC 3.5.4.26), encoded by ribD [ECO111_0444].
- 5-Amino-6-(5'-phosphoribosylamino)uracil + H+ + NADPH → 5-Amino-6-(5'-phosphoribitylamino)uracil + NADP+ in the cytosol. 5-amino-6-(5-phosphoribosylamino)uracil reductase (EC 1.1.1.193), encoded by ribD [ECO111_0444].
- 5-Amino-6-(5'-phosphoribitylamino)uracil + H2O → 4-(1-D-Ribitylamino)-5-aminouracil + Phosphate in the cytosol. Pyrimidine phosphatase (EC 3.1.3.104, 3.1.3.-), no gene assigned.
- ATP + GTP → AMP + Guanosine 3'-diphosphate 5'-triphosphate + H+ in the cytosol. GTP diphosphokinase (EC 2.7.6.5), encoded by relA [ECO111_3508].
- Guanosine 3'-diphosphate 5'-triphosphate + H2O → GTP + Diphosphate in the cytosol. Guanosine 3'-diphosphate 5'-triphosphate 3'-diphosphatase (EC 3.1.7.2), encoded by spoT [ECO111_4472].
- Guanosine 3'-diphosphate 5'-triphosphate + H2O → H+ + Phosphate + Guanosine 3',5'-bis(diphosphate) in the cytosol. Guanosine-5'-triphosphate,3'-diphosphate diphosphatase (EC 3.6.1.40, 3.6.1.11), encoded by gpp [ECO111_4604].
- 4-Methyl-5-(2-hydroxyethyl)-thiazole + ATP → 4-Methyl-5-(2-phosphoethyl)-thiazole + ADP + H+ in the cytosol. Hydroxyethylthiazole kinase (EC 2.7.1.50), encoded by thiM [ECO111_2820].
- 4-Amino-5-hydroxymethyl-2-methylpyrimidine + ATP → 4-Amino-2-methyl-5-phosphomethylpyrimidine + ADP + H+ in the cytosol. Hydroxymethylpyrimidine kinase (ATP) (EC 2.7.1.49), encoded by thiD [ECO111_2819] or pdxK [ECO111_3148].
- Chorismate ⇌ Isochorismate in the cytosol. Isochorismate synthase (EC 5.4.4.2), encoded by menF [ECO111_3016].
- H2O + Isochorismate → 2,3-Dihydro-2,3-dihydroxybenzoate + Pyruvate in the cytosol. Isochorismatase (EC 3.3.2.1), encoded by entB [ECO111_0625].
- Chorismate → Isochorismate in the cytosol. Isochorismate synthase (EC 5.4.4.2), encoded by entC [ECO111_0623].
- H+ + Octanoyl-ACP (n-C8:0ACP) → Acyl carrier protein + Octanoate (protein bound) in the cytosol. Lipoyl(octanoyl) transferase, encoded by lipB [ECO111_0660].
- ATP + Lipoate → Lipoyl-AMP + Diphosphate in the cytosol. Lipoate-ATP adenylate transferase (EC 6.3.1.20, 2.7.7.63), encoded by lplA [ECO111_5247].
- Lipoyl-AMP → AMP + Lipoate (protein bound) in the cytosol. Lipoyl-adenylate protein ligase, encoded by lplA [ECO111_5247].
- S-Adenosyl-L-methionine + Malonyl CoA → S-Adenosyl-L-homocysteine + Malonyl-CoA methyl ester in the cytosol. Malonyl-CoA methyltransferase, encoded by bioC [ECO111_0838].
- H+ + Malonyl-[acyl-carrier protein] + Malonyl-CoA methyl ester → CO2 + CoA + 3-Oxo-glutaryl-[acyl-carrier protein] methyl ester in the cytosol. 3-Oxo-glutaryl-[ACP] methyl ester synthase, encoded by fabH [ECO111_1368].
- H+ + NADPH + 3-Oxo-glutaryl-[acyl-carrier protein] methyl ester → 3-Hydroxyglutaryl-[acyl-carrier protein] methyl ester + NADP+ in the cytosol. 3-Oxo-glutaryl-[ACP] methyl ester reductase, encoded by fabG [ECO111_1370].
- 3-Hydroxyglutaryl-[acyl-carrier protein] methyl ester → Enoylglutaryl-[acyl-carrier protein] methyl ester + H2O in the cytosol. 3-Oxo-glutaryl-[ACP] methyl ester dehydratase (EC 4.2.1.59), encoded by fabZ [ECO111_0181].
- Enoylglutaryl-[acyl-carrier protein] methyl ester + H+ + NADPH → Glutaryl-[acyl-carrier protein] methyl ester + NADP+ in the cytosol. Enoylglutaryl-[ACP] methyl ester reductase (EC 1.3.1.10), encoded by fabI [ECO111_1671].
- Glutaryl-[acyl-carrier protein] methyl ester + H+ + Malonyl-[acyl-carrier protein] → Acyl carrier protein + CO2 + 3-Oxo-pimeloyl-[acyl-carrier protein] methyl ester in the cytosol. 3-Oxo-pimeloyl-[ACP] methyl ester synthase, encoded by fabB [ECO111_3071].
- H+ + NADPH + 3-Oxo-pimeloyl-[acyl-carrier protein] methyl ester → 3-Hydroxypimeloyl-[acyl-carrier protein] methyl ester + NADP+ in the cytosol. 3-Oxo-pimeloyl-[ACP] methyl ester reductase, encoded by fabG [ECO111_1370].
- 3-Hydroxypimeloyl-[acyl-carrier protein] methyl ester → Enoylpimeloyl-[acyl-carrier protein] methyl ester + H2O in the cytosol. 3-Oxo-pimeloyl-[ACP] methyl ester dehydratase (EC 4.2.1.59), encoded by fabZ [ECO111_0181].
- Enoylpimeloyl-[acyl-carrier protein] methyl ester + H+ + NADPH → NADP+ + Pimeloyl-[acyl-carrier protein] methyl ester in the cytosol. Enoylpimeloyl-[ACP] methyl ester reductase (EC 1.3.1.10), encoded by fabI [ECO111_1671].
- H2O + Pimeloyl-[acyl-carrier protein] methyl ester → Methanol + Pimeloyl-[acyl-carrier protein] in the cytosol. Pimeloyl-[ACP] methyl ester esterase (EC 3.1.1.85), encoded by bioH [ECO111_4221].
- 3-Methyl-2-oxobutanoate + H2O + 5,10-Methylenetetrahydrofolate → 2-Dehydropantoate + 5,6,7,8-Tetrahydrofolate in the cytosol. 3-methyl-2-oxobutanoate hydroxymethyltransferase (EC 2.1.2.11), encoded by panB [ECO111_0135].
- 2-Dehydropantoate + H+ + NADPH → NADP+ + (R)-Pantoate in the cytosol. 2-dehydropantoate 2-reductase (EC 1.1.1.169), encoded by panE [ECO111_0455] or ilvC [ECO111_4600].
- ATP + NAD+ → ADP + H+ + NADP+ in the cytosol. NAD kinase (EC 2.7.1.23), encoded by yfjB [ECO111_3335].
- H2O + NAD+ → ADPribose + H+ + Nicotinamide in the cytosol. NAD nucleosidase (EC 3.5.1.-, 3.2.2.5, 3.2.2.6), no gene assigned.
- H2O + Nicotinamide → Nicotinate + Ammonium in the cytosol. Nicotinamidase (EC 3.5.1.19), encoded by pncA [ECO111_2279].
- H2O + NAD+ → AMP + 2 H+ + NMN in the cytosol. NAD diphosphatase (EC 3.6.1.22, 3.6.1.9), encoded by nudC [ECO111_4813] or ligA [ECO111_3141].
- ATP + H+ + NMN → NAD+ + Diphosphate in the cytosol. Nicotinamide-nucleotide adenylyltransferase (EC 2.7.7.18, 2.7.7.1), encoded by nadR [ECO111_5251] or nadD [ECO111_0669].
- H2O + NMN → Ammonium + Nicotinate D-ribonucleotide in the cytosol. Nicotinamide-nucleotide amidase (EC 3.5.1.42), no gene assigned.
- H2O + NMN → H+ + Nicotinamide + Alpha-D-Ribose 5-phosphate in the cytosol. NMN nucleosidase (EC 3.2.2.14), no gene assigned.
- H2O + NADP+ → NAD+ + Phosphate in the cytosol. NADP phosphatase (EC 3.1.3.2, 3.1.3.-, 3.1.3.1), no gene assigned.
- ATP + Deamino-NAD+ + Ammonium → AMP + H+ + NAD+ + Diphosphate in the cytosol. NAD synthase (nh3) (EC 6.3.5.1, 6.3.1.5), encoded by nadE [ECO111_2251].
- ATP + H+ + Octanoate (n-C8:0) → AMP + Octanoate (protein bound) + Diphosphate in the cytosol. Octanoate non-lipoylated apo domain ligase, encoded by lplA [ECO111_5247].
- ATP + Thiamin → ADP + H+ + Thiamin monophosphate in the cytosol. Thiamine kinase (EC 2.7.1.89), encoded by ycfN [ECO111_1383].
- S-Adenosyl-L-methionine + NADPH + L-Tyrosine → P-Cresol + 5'-Deoxyadenosine + Dehydroglycine + H+ + L-Methionine + NADP+ in the cytosol. Tyrosine lyase (EC 4.1.99.19), encoded by thiG [ECO111_4807].
- D-biotin d-sulfoxide + H+ + NADH → Biotin + H2O + NAD+ in the cytosol. Biotin sulfoxide reductase, encoded by bisC [ECO111_4371].
- H2O + NMN → Phosphate + N Ribosylnicotinamide in the extracellular space. Nmn hydrolysis (EC 3.1.3.5, 3.1.3.-), encoded by ygcM [ECO111_3490].
- ATP + N Ribosylnicotinamide → ADP + H+ + NMN in the cytosol. Ribosylnicotinamide kinase (EC 2.7.1.22), encoded by nadR [ECO111_5251].
- D-biotin d-sulfoxide + H+ + NADPH → Biotin + H2O + NADP+ in the cytosol. Biotin sulfoxide reductase (EC 1.-.-.-), encoded by bisC [ECO111_4371].